MNXR182641: Digalactosyldiacylglycerol synthase

Reaction: UDP (MNXM1102128) + 1-18:3-2-16:0-digalactosyldiacylglycerol (MNXM13873) + H(+) (MNXM1) = UDP-alpha-D-galactose (MNXM1104754) + 1-18:1-2-16:2-monogalactosyldiacylglycerol (MNXM7972)
Mass and charge balanced.
EC numbers: 2.4.1.241 (digalactosyldiacylglycerol synthase)

The same reaction in each source database:
- ModelSEED rxn38951 (Digalactosyldiacylglycerol synthase; RXN-1225.c.chlamyexp.CPD-8077_CPD-8162): UDP-galactose + 1-(9Z-octadecenoyl)-2-(7Z,10Z-hexadecadienoyl)-3-O-beta-D-galactosyl-sn-glycerol = UDP + 1-18:3-2-16:0-digalactosyldiacylglycerol
